Type: protein
Organism: Homo sapiens

Targets:
- [this protein] up-regulates the activity of ITLN1 by binding. PMID 23921499
- [this protein] up-regulates the quantity of iron(3+) (small molecule) by relocalization. PMID 11747454

Regulator: LTF
Identifier: P02788
Protein name: Lactotransferrin